Pathway figure: AMPK-activating drugs that reduce cellular ATP levels, such as the antidiabetic metformin, promote tumor suppressive actions in a LKB1-dependent manner
Paper: AMPK Signaling: A Targetable Tumor Suppressor Pathway?. Abraham Schneider, et al. Cancer Biol Ther. ;10(11):1178-1181. PMC5611871, F1
Possible Homo sapiens genes, matched automatically to the figure's text: TSC1, PTEN, TSC2, RHEB, MTOR, MLST8, DEPTOR

Caption: AMPK-activating drugs that reduce cellular ATP levels, such as the antidiabetic metformin, promote tumor suppressive actions in a LKB1-dependent manner. Positive AMPK-dependent signals converge at the tumor suppressor complex TSC1/TSC2 to ultimately prevent the mitogenic and prosurvival activities driven by the mTOR C1 pathway. Inhibition of mTOR C1 signaling may also result from a direct negative phosphorylation of raptor, an associated regulatory protein within the mTOR C1 complex. In many human cancers, mTOR C1 activation is sustained via the PI3K/Akt pathway. This is triggered through an Akt-dependent negative phosphorylating event that leads to TSC2 inhibition. Statins have been shown to deactivate Akt, activate AM PK and potentiate mTOR C1 inhibition when used in combination with metformin. These effects lead to increased tumor cell apoptosis and reduced clonogenicity as shown by the Woodard study.
